JAK2 (Homo sapiens): relations recorded in NCI Pathway Interaction Database
The pairs below are inferred automatically from reactions and complexes. Any citations are for those, not for the pair itself.

JAK2 catalyses a step that follows the step catalysed by AGT [PMID 1883394, 8125934, 9846481, 10677043, 11287959, 11355880 and 11 more]; EFNA1 [PMID 1652056, 7556092, 7982920, 8052307, 8643691, 9029085 and 34 more]; EPHA2 [PMID 1652056, 7556092, 7982920, 8052307, 8643691, 9029085 and 34 more]; ESR1 [PMID 1652056, 7556092, 7982920, 8052307, 8643691, 9029085 and 34 more]; IL2 [PMID 1652056, 7556092, 7982920, 8052307, 8643691, 9029085 and 34 more]; IL2RA [PMID 1652056, 7556092, 7982920, 8052307, 8643691, 9029085 and 34 more]; IL2RB [PMID 1652056, 7556092, 7982920, 8052307, 8643691, 9029085 and 34 more]; PELP1 [PMID 1652056, 7556092, 7982920, 8052307, 8643691, 9029085 and 34 more]; PTP4A3 [PMID 1883394, 8125934, 9846481, 10677043, 11287959, 11355880 and 11 more].